an (E)-omega-(methylsulfanyl)-alkanal oxime (cpd43390) in ModelSEED biochemistry

Formed in:
- 2 O2 + 2 reduced [NADPH--hemoprotein reductase] + an L-polyhomomethionine <=> 3 H2O + CO2 + 2 H+ + 2 oxidized [NADPH--hemoprotein reductase] + an (E)-omega-(methylsulfanyl)-alkanal oxime (rxn53229)
- H+ + an L-N,N-dihydroxypolyhomomethionine <=> H2O + CO2 + an (E)-omega-(methylsulfanyl)-alkanal oxime (rxn53231)
Consumed in:
- O2 + GSH + reduced [NADPH--hemoprotein reductase] + an (E)-omega-(methylsulfanyl)-alkanal oxime <=> 2 H2O + H+ + oxidized [NADPH--hemoprotein reductase] + an S-[(1E)-1-(hydroxyimino)-omega-(methylsulfanyl)alkyl]-L-glutathione (rxn53234)
- O2 + reduced [NADPH--hemoprotein reductase] + an (E)-omega-(methylsulfanyl)-alkanal oxime <=> H2O + H+ + oxidized [NADPH--hemoprotein reductase] + a 1-(methylsulfanyl)-4-aci-nitroalkane (rxn53235)